An enzyme

Reaction
D-mannitol + a ferricytochrome c = D-fructose + a ferrocytochrome c + 2 H+

Reactions in KEGG
Ribitol + 2 Ferricytochrome c <=> D-Ribulose + 2 Ferrocytochrome c + 2 H+ (R01892)
Mannitol + 2 Ferricytochrome c <=> D-Fructose + 2 Ferrocytochrome c + 2 H+ (R00865)

Substrates
D-mannitol; ferricytochrome c

Products
D-fructose; ferrocytochrome c; H+

Pathways
Pentose and glucuronate interconversions (map00040)
Fructose and mannose metabolism (map00051)
Metabolic pathways (map01100)

The enzyme described above: mannitol dehydrogenase (cytochrome)
EC 1.1.2.2
Class: Oxidoreductases > Acting on the CH-OH group of donors > With a cytochrome as acceptor
Systematic name: D-mannitol:cytochrome-c 2-oxidoreductase
Also called: polyol dehydrogenase

Comment
The enzyme from the bacterium Gluconobacter oxydans acts on polyols with a D-lyxo configuration, such as D-mannitol and D-sorbitol, with preference towards the former.

History
EC 1.1.2.2 created 1961

References
ARCUS AC and EDSON NL. Polyol dehydrogenases.  2.  The polyol dehydrogenases of Acetobacter suboxydans and Candida utilis. Biochem J 64:385-94 (1956) PMID:13373782
Cho et al. Purification and characterization of polyol dehydrogenase from Gluconobacter melanogenus. Han'guk Saenghwa Hakhaochi 23:172-178 (1990)
